Pathway figure: A Novel N-Terminal Domain May Dictate the Glucose Response of Mondo Proteins
Paper: A Novel N-Terminal Domain May Dictate the Glucose Response of Mondo Proteins. Lisa G. McFerrin, et al. PLoS One. 2012;7(4):e34803. PMC3323566, F7

Caption: A) Glucose metabolism pathways. Glucose is phosphorylated in the liver by GK to form G6P. G6P can then enter the pentose phosphate pathway by interacting with G6PDH, the glycogen synthesis pathway by binding to PGM, or form F6P by GPI isomerization. Residues involved in these interactions are shown in red, with dots indicating nonbinding sites within a linear sequence and spaces denoting larger linear distances. B) G6P interacting protein structures. The structures for GPI in Rat (1U0F), phospho-glucose/phospho-mannose protein in archaea (1X9I), and GlmS in E. coli (1JXA) have been crystallized. The backbone of residues within 5 Angstrom of G6P (red) are yellow and hydrogen bonds are shown by a green dashed line. We indicate the residues conforming to the G6P recognition motif with blue arrows and color the side chains black.
